MNXR188267: Insosine kinase

Reaction: IMP + H(+) + ADP = inosine + ATP
Mass and charge balanced.
EC numbers: 2.7.1.73 (inosine kinase)

The same reaction in each source database:
- BiGG INSK (Insosine kinase): ADP C10H12N5O10P2 + H+ + IMP C10H11N4O8P = ATP C10H12N5O13P3 + Inosine
- BiGG INSKm (Insosine kinase, mitochondrial): ADP C10H12N5O10P2 + H+ + IMP C10H11N4O8P = ATP C10H12N5O13P3 + Inosine
- KEGG R01131 (ATP:inosine 5'-phosphotransferase): ATP + Inosine <=> ADP + IMP
- MetaCyc INOSINEKIN-RXN: inosine + ATP => H+ + IMP + ADP
- Rhea 21140: inosine + ATP = IMP + ADP + H(+)
- ModelSEED rxn00835 (ATP:inosine 5'-phosphotransferase; Inosine kinase; R01131; inosine kinase; inosine kinase (phosphorylating); inosine-guanosine kinase; insosine kinase): ATP + Inosine = ADP + H+ + IMP
- ModelSEED rxn19933 (inosine kinase (phosphorylating); ATP:inosine 5'-phosphotransferase; INOSINEKIN-RXN.m; Inosine kinase; inosine kinase; inosine-guanosine kinase; insosine kinase): ATP + Inosine = ADP + H+ + IMP
- ModelSEED rxn32620 (Inosine kinase; ATP:inosine 5'-phosphotransferase; inosine kinase; inosine kinase (phosphorylating); inosine-guanosine kinase; insosine kinase; rxn411_r): ATP + Inosine = ADP + H+ + IMP
- ModelSEED rxn32622 (Inosine kinase; ATP:inosine 5'-phosphotransferase; inosine kinase; inosine kinase (phosphorylating); inosine-guanosine kinase; insosine kinase; rxn411_g): ATP + Inosine = ADP + H+ + IMP
- ModelSEED rxn32633 (Inosine kinase; ATP:inosine 5'-phosphotransferase; inosine kinase; inosine kinase (phosphorylating); inosine-guanosine kinase; insosine kinase; rxn411_v): ATP + Inosine = ADP + H+ + IMP
- VMH INSK: ATP + Inosine => h + ADP + IMP
- VMH INSKm: ATP + Inosine => h + ADP + IMP
